CCR3 (chemokine (C-C motif) receptor 3)
Signalling relations curated in SPIKE. Organism: Homo sapiens.

- Member of: Rhodopsin-gamma (family)